Cavin1 (MGI:MGI:1277968)
Organism: Mus musculus
Type: Gene Ontology causal activity model

Annotated activities:
- Cavin1 acts causally upstream of or within termination of RNA polymerase I transcription [PMID 9582279]
- Cavin1 has rRNA primary transcript binding [PMID 9582279]
Other statements:
- Cavin1 (located in caveola) [PMID 24013648]
- Cavin1 (part of protein-containing complex) [PMID 24013648]